Organism: Homo sapiens
Source: UniProt tissue, tissue

Members (4):
1. CLCN3, SLC22A1, SLC22A2, SLC22A3

Category: Tracheal